Pathway figure: D‐ and L‐serine form amino acid compartmentalization between neurons and astroglia
Paper: Metabolic compartmentalization between astroglia and neurons in physiological and pathophysiological conditions of the neurovascular unit. Shinichi Takahashi. Neuropathology. 2020 Apr;40(2):121-137. PMC7187297, Figure 8

Caption: D‐ and L‐serine form amino acid compartmentalization between neurons and astroglia. The de novo synthesis of L‐serine occurs in the astroglial glycolytic pathway. L‐serine is transported to neurons, where it is converted to D‐serine by serine racemase (SRR) and acts as a co‐agonist of N‐methyl‐D‐aspartate (NMDA) receptors (red line). ① Na+,K+‐ATPase. ② Glucose transporter 1 (GLUT1). ③ Glucose transporter 3 (GLUT3). ④ Monocarboxylate transporter 1 (MCT1) and MCT4 (astrocytic form). ⑤ MCT2 (neuronal form). ⑥ Astrocytic Na+‐independent asc‐type amino acid transporter‐1 (ASCT‐1). ⑦ ASCT‐2.
